Curated chemical-gene interactions, Comparative Toxicogenomics Database
Organism: Homo sapiens

The compound results in increased expression of protein:
- EFEMP1 (PMID 28395242)
- VEGFA (PMID 17695086)

The compound results in decreased expression of protein:
- CTNNB1 (PMID 17695086)

The compound results in increased secretion of protein:
- IL6 (PMID 17695086)

Effects on cell and tissue processes:
- the compound results in increased cell death, in Lung, Fibroblasts, Cells, Cultured (PMID 15006637)
- the compound results in increased cell death, in Lung, Cell Line, Tumor (PMID 15006637)
- the compound results in decreased cell migration, in Lung, Cell Line, Tumor (PMID 17695086)
- the compound results in decreased cell population proliferation, in Lung, Cell Line, Tumor (PMID 17695086)
- the compound results in increased cellular response to DNA damage stimulus, in Lung, Fibroblasts, Cells, Cultured (PMID 15006637)
- the compound results in increased cellular response to DNA damage stimulus, in Lung, Cell Line, Tumor (PMID 15006637)
- the compound results in increased reactive oxygen species biosynthetic process, in Lung, Fibroblasts, Cells, Cultured (PMID 15006637)
- the compound results in increased reactive oxygen species biosynthetic process, in Lung, Cell Line, Tumor (PMID 15006637)

Compound: fluor-edenite (MeSH C492470)
